STOX1 (storkhead box 1)
Homo sapiens, CollecTRI

Content: signed transcription factor to target gene interactions collected from curated and text-mined resources

Activated targets (3):
- CCNA2 (cyclin A2): GOA; PMID 22253775
- CCNB1 (cyclin B1): GOA; PMID 22253775
- CCNE1 (cyclin E1): GOA; PMID 22253775

Repressed targets (2):
- CCNC (cyclin C): GOA; PMID 22253775
- CNTNAP2 (contactin associated protein 2): SIGNOR; PMID 22728895
